LOX4 (Lipoxygenase 4, chloroplastic, Q9FNX8), Arabidopsis thaliana
============================================================

Lipid metabolism enzyme curated in SwissLipids (SLP:000001765). Curated reactions: 1.

1. 1 (9Z,12Z,15Z)-octadecatrienoate + 1 O2 => 1 (13S)-hydroperoxy-(9Z,11E,15Z)-octadecatrienoate (RHEA:34496)